A mathematical model


Rules and equations
- d(se)/dt = 
- d(si)/dt = 
- (variable not named in the file) = i_ilo + mod(ind, 56) * (i_ihi - i_ilo) / 56
- i_i0 = i_i
- swgt = 0.8 * se + 0.2 * si
- t = time

Functions
- max(x, y) = {x if x > y; otherwise y}
- min(x, y) = {x if x < y; otherwise y}
- heav(x) = {0 if x < 0; 0.5 if x = 0; 1 if x > 0; otherwise 0}
- mod(x, y) = {x - y * ceiling(x / y) if x < 0 xor y < 0; otherwise x - y * floor(x / y)}
- sd(x, b) = exp((-b) * (1 - cos(x - 2.5))) * b

Parameters
i_ilo (i_ilo = -0.25) = -0.25; i_ihi (i_ihi = 0.31) = 0.31; i_e (i_e = 1) = 1; gei (gei = .4) = 0.4; gii (gii = 0.15) = 0.15; gee (gee = 0.1) = 0.1; gie (gie = 2) = 2; tauz (tauz = 50) = 50; gz (gz = .2) = 0.2; sige (sige = 0.5) = 0.5; sigi (sigi = .02) = 0.02; taue (taue = 1) = 1
taui (taui = 3) = 3; x[0..49] = 0; y[0..19] = 0; b (b = 100) = 100; x[0..49] = ran(1)*2*pi-pi = 0; y[0..19] = ran(1)*2*pi-pi = 0; se = 0; si = 0

Initial assignments
- None = ran(1) * 2 * pi - pi
- None = ran(1) * 2 * pi - pi

Events
- e0: when , set None = -pi
- e1: when , set None = -pi

This is BatchThetaTonic.ode (SBML model, repository matthiaskoenig/sbmlutils).



XPP model
This model was converted from XPP ode format to SBML using sbmlutils-0.1.5a6.
# Theta neuron network with 50e and 20i cells with all-to-all # connectivity and tonic input to both the e- and i-cells in a # batch format varying across the I_i parameters # # Specifying the low and high values of the range of the parameter par I_ilo=-0.25,I_ihi=0.31 par ind # Equation needed to calculate the specific values of the parameter # based on the low and high values and the step size for the increments !I_i=I_ilo+mod(ind,56)*(I_ihi-I_ilo)/56 # creating auxiliary variable to see what the actual value is aux I_i0=I_i # specify what you want to see in the output files in the order only t,se,I_i0 # # Parameters par I_e=1 par gei=.4,gii=0.15,gee=0.1, gie=2 par tauz=50,gz=.2 par sige=0.5, sigi=.02 par taue=1, taui=3 # #ODEs for e-cells, i-cells and adaptation x[0..49]'=1-cos(x[j])+(1+cos(x[j]))*(I_e-gz*z[j]-gie*si+gee*se+sige*we[j]) z[0..49]'=sd(x[j])-z[j]/tauz y[0..19]'=1-cos(y[j])+(1+cos(y[j]))*(I_i-gii*si+gei*se+sigi*wi[j]) # Synapses se'=sum(0,49)of(sd(shift(x0,i')))/50-se/taue si'=sum(0,19)of(sd(shift(y0,i')))/20-si/taui global 1 x[0..49]-pi {x[j]=-pi} global 1 y[0..19]-pi {y[j]=-pi} # # Initial Conditions x[0..49](0)=ran(1)*2*pi-pi y[0..19](0)=ran(1)*2*pi-pi wiener we[0..49] wiener wi[0..19] sd(x)=exp(-b*(1-cos(x-2.5)))*b par b=100 aux swgt=.8*se+.2*si @ meth=euler, @ total=1400,trans=400,maxstor=1000000 @ dt=0.02,nOut=10 @ xp=t,yp=se,xlo=600,xhi=1200,ylo=0,yhi=.5 # needed for the range set up @ range=1,rangeover=ind,rangelow=0,rangehigh=56,rangestep=56 @ rangereset=yes done
This file has been produced by sbmlutils.
Copyright © 2017 Matthias Koenig
Redistribution and use of any part of this model, with or without modification, are permitted provided that the following conditions are met:
Redistributions of this SBML file must retain the above copyright notice, this list of conditions and the following disclaimer.
Redistributions in a different form must reproduce the above copyright notice, this list of conditions and the following disclaimer in the documentation and/or other materials provided with the distribution.